Clioquinol
Mus musculus, Comparative Toxicogenomics Database, MeSH D007464

Clioquinol results in decreased expression of mRNA:
- Atp2a2 (PMID 33511738)

Clioquinol results in decreased expression of protein:
- Atp2a2 (PMID 33511738)

Clioquinol results in increased expression of protein:
- Hif1a (PMID 19679656)

Interactions in context:
- Clioquinol inhibits the reaction [[Copper co-treated with Cholesterol] results in increased activity of ACHE protein] (PMID 25856695)
- 1,2-bis(2-aminophenoxy)ethane N,N,N',N'-tetraacetic acid acetoxymethyl ester inhibits the reaction [Clioquinol results in decreased expression of ATP2A2 mRNA] (PMID 33511738)
- 1,2-bis(2-aminophenoxy)ethane N,N,N',N'-tetraacetic acid acetoxymethyl ester inhibits the reaction [Clioquinol results in decreased expression of ATP2A2 protein] (PMID 33511738)
- Calcium promotes the reaction [Clioquinol results in decreased expression of ATP2A2 mRNA] (PMID 33511738)
- Calcium promotes the reaction [Clioquinol results in decreased expression of ATP2A2 protein] (PMID 33511738)
- [Clioquinol co-treated with 1-Methyl-4-phenyl-1,2,3,6-tetrahydropyridine] results in increased expression of HIF1A protein (PMID 19679656)
- HIF1A protein promotes the reaction [Clioquinol results in increased expression of VEGFA protein] (PMID 19502547)
- Clioquinol inhibits the reaction [MOG protein results in increased activity of MMP9 protein] (PMID 23360710)

Effects on cell and tissue processes:
- Clioquinol promotes the reaction [MOG protein results in increased autophagy], in Nervous System (PMID 23360710)
- Clioquinol inhibits the reaction [Zinc results in increased cell death], in Pancreas, Cell Line (PMID 17434477)
- Clioquinol inhibits the reaction [MOG protein results in increased cell migration], in Nervous System (PMID 23360710)
- 1,2-bis(2-aminophenoxy)ethane N,N,N',N'-tetraacetic acid acetoxymethyl ester inhibits the reaction [[Clioquinol affects cellular calcium ion homeostasis] which results in increased abundance of Calcium], in Hippocampus, Cell Line, Transformed, Intracellular Space (PMID 33511738)
- Clioquinol affects cellular calcium ion homeostasis, in Hippocampus, Cell Line, Transformed, Intracellular Space (PMID 33511738)
- Clioquinol affects cellular calcium ion homeostasis, in Microglia, Cell Line, Transformed, Intracellular Space (PMID 33511738)
- [Clioquinol affects cellular calcium ion homeostasis] which results in increased abundance of Calcium, in Hippocampus, Cell Line, Transformed, Intracellular Space (PMID 33511738)
- [Clioquinol affects cellular calcium ion homeostasis] which results in increased abundance of Calcium, in Microglia, Cell Line, Transformed, Intracellular Space (PMID 33511738)
- Clioquinol results in decreased cellular metabolic process, in Hippocampus, Cell Line, Transformed (PMID 33511738)
- Clioquinol results in decreased cellular metabolic process, in Microglia, Cell Line, Transformed (PMID 33511738)
- Clioquinol inhibits the reaction [MOG protein results in decreased establishment of blood-brain barrier], in Nervous System (PMID 23360710)
- Clioquinol inhibits the reaction [[Copper co-treated with Cholesterol] affects glutathione metabolic process], in Brain (PMID 25856695)
- Clioquinol inhibits the reaction [[[Copper co-treated with Cholesterol] affects glutathione metabolic process] which results in decreased abundance of Glutathione], in Brain (PMID 25856695)
- Clioquinol inhibits the reaction [[Copper co-treated with Cholesterol] results in increased lipid oxidation], in Brain (PMID 25856695)
- Clioquinol inhibits the reaction [[[Copper co-treated with Cholesterol] results in increased lipid oxidation] which results in increased abundance of Thiobarbituric Acid Reactive Substances], in Brain (PMID 25856695)
- 1,2-bis(2-aminophenoxy)ethane N,N,N',N'-tetraacetic acid acetoxymethyl ester inhibits the reaction [[Clioquinol affects mitotic cell cycle process] which results in increased mitotic S phase], in Hippocampus, Cell Line, Transformed (PMID 33511738)
- Clioquinol affects mitotic cell cycle process, in Hippocampus, Cell Line, Transformed (PMID 33511738)
- [Clioquinol affects mitotic cell cycle process] which results in increased mitotic S phase, in Hippocampus, Cell Line, Transformed (PMID 33511738)
- Clioquinol inhibits the reaction [[Copper co-treated with Cholesterol] results in decreased positive regulation of superoxide dismutase activity], in Brain (PMID 25856695)
